Dimethylaniline monooxygenase [N-oxide-forming] 3 (gene FMO3, UniProt Q7YS44, HMDBP14190); also called Dimethylaniline oxidase 3, Hepatic flavin-containing monooxygenase 3, Trimethylamine monooxygenase, FMO 3

Organism: Pan troglodytes
EC: 1.14.13.148, 1.14.13.32, 1.14.13.8
Specific function: Essential hepatic enzyme that catalyzes the oxygenation of a wide variety of nitrogen- and sulfur-containing compounds including drugs as well as dietary compounds. Plays an important role in the metabolism of trimethylamine (TMA), via the production of trimethylamine N-oxide (TMAO) metabolite. TMA is generated by the action of gut microbiota using dietary precursors such as choline, choline containing compounds, betaine or L-carnitine. By regulating TMAO concentration, FMO3 directly impacts both platelet responsiveness and rate of thrombus formation.
Domains: FMO-like (PF00743)

Reactions:
reaction R05623 (experimental data)
reaction R08266 (experimental data)

Associated metabolites:
S-Oxide

Pathways:
Drug metabolism - cytochrome P450 (map00982)

Gene Ontology:
Cellular component: endoplasmic reticulum membrane; integral to membrane
Molecular function: flavin adenine dinucleotide binding; NADP binding; trimethylamine monooxygenase activity; monooxygenase activity; N,N-dimethylaniline monooxygenase activity

References:
PMID 11717182